L-cysteine biosynthesis I in Acinetobacter baylyi ADP1
Subsystem of OptFlux repository model iAbaylyiV4, a genome-scale metabolic model of Acinetobacter baylyi ADP1. It holds 2 reactions and 4 genes.
The model file names no subsystems; reactions are grouped by the subsystem or pathway that their identifiers have in BiGG, VMH, KEGG or MetaCyc, so a group may be only a fragment of its pathway.

1. serine o-acetyltransferase (SERINE-O-ACETTRAN-RXN)
   l-serine + acetyl-coa <=> o-acetyl-l-serine + CoA  (cytosol)
   Genes: cysE or epsC or epsC

2. cysteine synthase (ACSERLY-RXN)
   h2s + o-acetyl-l-serine <=> l-cysteine + acetate  (cytosol)
   Genes: cysK or cysM

Genes: cysK, cysM, cysE, epsC